# Foxp2 (forkhead box P2)

Organism: Mus musculus
Source: PhosphoSitePlus regulatory sites

Modified sites with a known effect (1):
- K673 sumoylation: HIHSIHVkEEPVIAE | function: intracellular localization | process: cell growth, induced; cell differentiation, induced; transcription, inhibited | PMID 27009683

Protein type: C2H2-type zinc finger protein; DNA-binding
UniProt: P58463
